MNXR103317: Incorporation of asn-L residue into a protein

Reaction: L-asparagine (MNXM1107821) = Protein asparagine (MNXM145923) + H2O (WATER)
Not balanced or not checked.

The same reaction in each source database:
- BiGG PS_asn__L_c (Incorporation of asn-L residue into a protein): H2O H2O + Asn  X  Ser FSLASH Thr l = L-Asparagine
